Automatic matches of the figure's words to Homo sapiens gene names (unchecked): SDHB

Caption: Proposed metabolic changes caused by type 2 NADH dehydrogenase deficiency in P. taiwanensis VLB120. An increased NADH/NAD+ ratio (1) might result in substrate inhibition of the Nuo complex as well as ROS production (2), which is reported for this NADH dehydrogenase (, ). Rerouting of the flux through the TCA cycle into the glyoxylate shunt (3) reduces redox cofactor formation () and helps to scavenge reactive oxygen species by glyoxylate (, ). Limited ATP provision from oxidative phosphorylation can be mitigated by upregulation of the ADI pathway, based on our proteomics data (4) (, ). The light representation of the Ndh dehydrogenase indicates deficiency of both isozymes. ETC, electron transport chain; ROS, reactive oxygen species; ADI, arginine deiminase pathway; Nuo, type 1 NADH dehydrogenase; Ndh, type 2 NADH dehydrogenase; Sdh, succinate dehydrogenase; bc1, cytochrome bc1 (complex III); cbb3, cytochrome cbb3 (complex IV); QH2, ubiquinol; Q, ubiquinone; SUC, succinate, SUCCoA, succinyl-CoA; FUM, fumarate.
Paper: Systems Analysis of NADH Dehydrogenase Mutants Reveals Flexibility and Limits of Pseudomonas taiwanensis VLB120’s Metabolism. Salome C. Nies, et al. Appl Environ Microbiol. 2020 Jun;86(11):e03038-19. PMC7237778, F6
Pathway figure: Proposed metabolic changes caused by type 2 NADH dehydrogenase deficiency in P
